a ribonucleoside 5'-phosphate (cpd39996) in ModelSEED biochemistry

formula C5H8O7PR, charge -2; SMILES *[C@@H]1O[C@H](COP(=O)([O-])[O-])[C@@H](O)[C@H]1O

Synonyms: 5'-ribonucleotide(2-); nucleoside monophosphate anion; nucleoside monophosphate anions; nucleoside monophosphate dianion; nucleoside monophosphate dianions

ChEBI 58043

Formed in:
- RNA(N) <=> H+ + a ribonucleoside 5'-phosphate (rxn49543)
- H2O + NTP <=> PPi + 2 H+ + a ribonucleoside 5'-phosphate (rxn49586)
- 2 H2O + NTP <=> 2 Phosphate + 3 H+ + a ribonucleoside 5'-phosphate (rxn50546)
- H2O + NDP <=> Phosphate + 2 H+ + a ribonucleoside 5'-phosphate (rxn50547)
- H2O + a ribonucleoside 3',5'-bisphosphate <=> Phosphate + a ribonucleoside 5'-phosphate (rxn51745)
Consumed in:
- H2O + a ribonucleoside 5'-phosphate <=> Phosphate + Nucleoside (rxn48758)
- Deoxynucleoside + a ribonucleoside 5'-phosphate <=> Deoxyribonucleotide + Nucleoside (rxn49320)
- ATP + H+ + a ribonucleoside 5'-phosphate <=> ADP + NDP (rxn49590)